YWHAQ (tyrosine 3-monooxygenase/tryptophan 5-monooxygenase activation protein theta)
Homo sapiens, PhosphoSitePlus regulatory sites

Protein type: Adaptor/scaffold
UniProt: P27348

Modified sites with a known effect (1):
- S232 phosphorylation: LTLWTSDsAGEECDA | function: protein conformation | process: apoptosis, induced | note: cell survival inhibited, BAX oligomerization induced | PMID 25862939
